GNAQ: pathway-derived functional interactions
Reactome functional interaction network. Organism: Homo sapiens.

- GNAQ acts on [activation, catalysis] MAPK14.
- GNAQ acts on [activation, same complex, shared input] GNGT1, TRIO.
- GNAQ acts on [activation] AKT1, ARF6, CACNA1A, DKFZP686N1969, GNAI1, MAPK8, MAPKAP1, MLST8, MTOR, NFKB1, NFKBIA, PDPK1, PLCG1, PRR5, RELA, RICTOR, TRPC6, VAV1.
- GNAQ acts on [catalysis, same complex, shared input] GNB1, GNG2.
- GNAQ acts on and is acted on by [activation, catalysis, same complex, shared input] PLCB1, PLCB2, PLCB3.
- GNAQ acts on and is acted on by [activation, catalysis] ARHGEF1.
- GNAQ acts on and is acted on by [catalysis, same complex, shared input] OPRM1, PDYN, PLCB4, POMC.
- GNAQ acts on and is acted on by [catalysis, shared input] GNA11, GNA14, GNA15.
- GNAQ inhibits (-) [inhibition] ARR3, ARRB2.
- GNAQ inhibits (-) and is acted on by [activation, inhibition] DNM1.
- GNAQ inhibits and is inhibited by (-) [inhibition, same complex, shared input] TBXA2R.
- GNAQ is acted on by [activation, catalysis, same complex, shared input] F2RL3.
- GNAQ is acted on by [activation, same complex, shared input] F2R, LPAR2, LPAR3, RGS18, RGS19, RGS2, RGS3.
- GNAQ is acted on by [activation] ESR1, ESR2, PRKACA.
- GNAQ is acted on by [catalysis, same complex, shared input] CYSLTR1, CYSLTR2, F2RL2, GRK5.
- GNAQ is functionally linked, without direction, to [same complex, same reaction, shared input] EDN1, P2RY2.
- GNAQ is functionally linked, without direction, to [same complex, same reaction] CCL11.
- GNAQ is functionally linked, without direction, to [same complex, shared input] ADRA1A, ADRA1B, ADRA1D, AGT, AGTR1, ANXA1, APP, ARHGEF25, AVP, AVPR1A, AVPR1B, BDKRB1, BDKRB2, BTK, CASR, CCK, CCKAR, CCKBR, CCL23, CCL4, CHRM1, CHRM3, CHRM5, CYTH2, EDN2, EDN3, EDNRA, EDNRB, F2, F2RL1, FFAR1, FFAR2, FFAR3, FFAR4, FLJ00404, FPR2, GAST, GCG, GCGR, GHRL, GHSR, GNB2, GNB3, GNB4, GNG10, GNG12, GNG13, GNG3, GNG4, GNG5, GNG7, GNG8, GNGT2, GNRH1, GNRH2, GNRHR, GNRHR2, GPR132, GPR143, GPR17, GPR39, GPR4, GPR65, GPR68, GPRC6A, GRK2, GRM1, GRM5, GRP, GRPR, HCRT, HCRTR1, HCRTR2, HRH1, HTR2A, HTR2B, HTR2C, KALRN, KISS1, KISS1R, KNG1, LPAR1, LPAR4, LPAR5, LPAR6, LTB4R, LTB4R2, MCHR1, MCHR2, MLN, MLNR, MT-RNR2, NHERF1, NMB, NMBR, NMS, NMU, NMUR1, NMUR2, NPFF, NPFFR1, NPFFR2, NPS, NPSR1, NTS, NTSR1, NTSR2, OPN4, OXT, OXTR, P2RY1, P2RY10, P2RY11, P2RY6, PIK3CA, PIK3R1, PMCH, PROK1, PROK2, PROKR1, PROKR2, PTAFR, PTGER1, PTGFR, QRFP, QRFPR, RGS1, RGS13, RGS16, RGS17, RGS21, RGS4, RGS5, S1PR2, S1PR3, SAA1, TAC1, TAC3, TACR1, TACR2, TACR3, TRH, TRHR, UTS2, UTS2B, UTS2R, XCL1, XCL2, XCR1.
- GNAQ is functionally linked, without direction, to [same complex] CCR3, CCR5, CHRNA1, CXCR4, GNA13, GNAS, GNB5, GNG11, TUB, WUGSC:H_GS165O14.2.
- GNAQ is functionally linked, without direction, to [same reaction] CHUK, IKBKB, IKBKG, PTK2, RAC1.
- GNAQ is functionally linked, without direction, to [shared input] PDCL.